Mutation-inactivated VAPB to ATF6-mediated transcription
KEGG network element N01150, Homo sapiens
Type: Variant

Definition
VAPB* -| ATF6

Steps
1. VAPB* inhibits ATF6.

Variants
  9217v1 (VAPB*)  VAPB mutation

Genes
  VAPB; VAMP associated protein B and C (GeneID 9217)
  ATF6; activating transcription factor 6 (GeneID 22926)

Network maps
  Unfolded protein response (nt06534)
  Amyotrophic lateral sclerosis (nt06464)
  Pathways of neurodegeneration (nt06466)

Pathways
  Amyotrophic lateral sclerosis (hsa05014)

Diseases
  Amyotrophic lateral sclerosis (ALS) (H00058)

References
  Gkogkas C et al. VAPB interacts with and modulates the activity of ATF6. Hum Mol Genet 17:1517-26 (2008) doi:10.1093/hmg/ddn040
  Kanekura K et al. Characterization of amyotrophic lateral sclerosis-linked P56S mutation of vesicle-associated membrane protein-associated protein B (VAPB/ALS8). J Biol Chem 281:30223-33 (2006) doi:10.1074/jbc.M605049200
  Doyle KM et al. Unfolded proteins and endoplasmic reticulum stress in neurodegenerative disorders. J Cell Mol Med 15:2025-39 (2011) doi:10.1111/j.1582-4934.2011.01374.x
  Webster CP et al. Protein Homeostasis in Amyotrophic Lateral Sclerosis: Therapeutic Opportunities? Front Mol Neurosci 10:123 (2017) doi:10.3389/fnmol.2017.00123
